# L-Histidine + 3-Methylbutanoic acid <=> Dolichotheline
KEGG reaction R08412

[Equation]
L-Histidine + 3-Methylbutanoic acid <=> Dolichotheline

[Compounds]
* L-Histidine (C00135, C6H9N3O2)
* 3-Methylbutanoic acid (C08262, C5H10O2)
* Dolichotheline (C16696, C10H17N3O)

[Substrate-product pairs]
* 3-Methylbutanoic acid / Dolichotheline (RC00090)

[Pathways]
* Biosynthesis of secondary metabolites (map01110)

[Comment]
* multi-step reaction
* incomplete reaction
